Text mining of the figure suggests these Homo sapiens genes: JUN, JUND, FOSL1, CD28, FOSB, FOSL2, JUNB, FOS

Caption: . Stimulation of splenic T cells activates transcription of the Ifi202 gene through the JNK/c-Jun signaling pathway.
Paper: Stimulation of T cells up-regulates expression of Ifi202, an interferon-inducible lupus susceptibility gene, through activation of JNK/c-Jun pathway. Jianming Chen, et al. Immunol Lett. ;118(1):13-20. PMC2504419, F8
Pathway figure: Stimulation of T cells up-regulates expression of Ifi202, an interferon-inducible lupus susceptibility gene, through activation of JNK/c-Jun pathway
